Reaction: (E)-indol-3-ylacetaldoxime,[reduced NADPH---hemoprotein reductase],glutathione:oxygen oxidoreductase (oxime-hydroxylating)
KEGG reaction R11734

Equation
Indole-3-acetaldehyde oxime + [Reduced NADPH---hemoprotein reductase] + Glutathione + Oxygen <=> S-[(E)-N-Hydroxy(indol-3-yl)acetimidoyl]-L-glutathione + [Oxidized NADPH---hemoprotein reductase] + 2 H2O

Compounds
* H2O (C00001, H2O)
* Oxygen (C00007, O2)
* Glutathione (C00051, C10H17N3O6S)
* Indole-3-acetaldehyde oxime (C02937, C10H10N2O)
* [Reduced NADPH---hemoprotein reductase] (C03024)
* [Oxidized NADPH---hemoprotein reductase] (C03161)
* S-[(E)-N-Hydroxy(indol-3-yl)acetimidoyl]-L-glutathione (C21620, C20H25N5O7S)

Substrate-product pairs
* Indole-3-acetaldehyde oxime / S-[(E)-N-Hydroxy(indol-3-yl)acetimidoyl]-L-glutathione (RC03482)

Enzymes
* aromatic aldoxime N-monooxygenase (EC 1.14.14.45)

Comment
* two-step reaction (see R11735+R11736)

Cross-references
* RHEA: 52183
